A drug group

## Class
  Antineoplastic
  DG01965  Vinca alkaloid antineoplastic
  Metabolizing enzyme substrate
  DG01633  CYP3A/CYP3A4 substrate

The drug group described above: Vincristine
KEGG drug group DG00690

## Members
  D08679  Vincristine (INN)
  D02197  Vincristine sulfate (JP19/USP)  <JP/US>

## Comment
  ATC code: L01CA02
